Pathway figure: Demystifying the Neuroprotective Role of Neuropeptides in Parkinson’s Disease: A Newfangled and Eloquent Therapeutic Perspective
Paper: Demystifying the Neuroprotective Role of Neuropeptides in Parkinson’s Disease: A Newfangled and Eloquent Therapeutic Perspective. Tapan Behl, et al. Int J Mol Sci. 2022 May;23(9):4565. PMC9099669, F2
Candidate Homo sapiens genes, from OCR of the figure and alias matching: SNCA, VPS35, LRRK2, UCHL1, PINK1, SYNJ1, ATP13A2, HTRA2

Caption: Portraying the active participation of genetic mutations, environmental toxins, and pathogenic processes in the progression/evolvement of Parkinson’s disease. The trio, namely genetic mutations (SNCA, Parkin, DJ-1, UCHL1, PINK1, GBA, LRRK2, VPS35, ATP13A2, HTRA2, and SYNJ1), subjection to environmental toxins (MPTP, 6-OHDA, CH3OH, PERC, TCE, CCl4, zineb, paraquat, rotenone, dieldrin, ziram, thiram, nabam, maneb, copper, and iron), and pathogenic mechanisms (oxidative stress, dysfunction of ALP, abnormality in UPS, mitochondrial devastation, nerve cell inflammation, clumping of α-synuclein, and programmed cell death), give rise to dopaminergic nerve cell demise, which as a result culminates in the progression/evolvement of PD. SNCA, α-synuclein; Parkin, Parkin RBR E3 ubiquitin–protein ligase; DJ-1, protein deglycase; UCHL1, ubiquitin carboxy (C)-terminal hydrolase L1; PINK1, PTEN-induced kinase 1; GBA, glucocerebrosidase; LRRK2, leucine-rich repeat kinase 2; VPS35, vacuolar protein sorting 35; ATP13A2, neuronal P-type adenosine triphosphate (ATP)ase gene; HTRA2, high temperature requirement A2; SYNJ1, synaptojanin 1; MPTP, 1-methyl-4-phenyl-1,2,3,6-tetrahydropyridine; 6-OHDA, 6-hydroxy DA; CH3OH, methanol; PERC, perchloroethylene; TCE, trichloroethylene; CCl4, carbon tetrachloride; ALP, autophagy lysosomal pathway; UPS, ubiquitin-proteasome system; PD, Parkinson’s disease.
